protein-linked asparagine residue (N-glycosylation site) (cpd30173) in ModelSEED biochemistry

Formed in:
- L-Asparagine <=> H2O + protein-linked asparagine residue (N-glycosylation site) (rxn34342)
Consumed in:
- protein-linked asparagine residue (N-glycosylation site) + PP-Dol(-a1)GlcNAc(4-b1)GlcNAc(4-b1)Man[(6-a1)Man[(6-a1)Man(2-a1)Man](3-a1)Man(2-a1)Man](3-a1)Man(2-a1)Man(2-a1)Man(3-a1)Glc(3-a1)Glc(2-a1)Glc <=> 3 H+ + Dolichyl diphosphate + Asn(-b1)GlcNAc(4-b1)GlcNAc(4-b1)Man[(6-a1)Man[(6-a1)Man(2-a1)Man](3-a1)Man(2-a1)Man](3-a1)Man(2-a1)Man(2-a1)Man(3-a1)Glc(3-a1)Glc(2-a1)Glc (rxn35286)